Pathway figure: 拟康氏木霉胞外多糖联合奥沙利铂可体外协同抑制结直肠癌细胞的增殖
Paper: 拟康氏木霉胞外多糖联合奥沙利铂可体外协同抑制结直肠癌细胞的增殖. , et al. Nan Fang Yi Ke Da Xue Xue Bao. 2021 Apr 20;41(4):504-513. PMC8110445, F9
Possible Homo sapiens genes, matched automatically to the figure's text: AGK, SYK, CD19, PTEN, BAD, MYB, F8, COL1A1

Caption: PI3K-Akt信号通路图（hsa04151）PI3K-Akt signaling pathway (hsa04151).
